Organism: Homo sapiens
Source: UniProt tissue, tissue

Members (4):
1. SDSL, TCEAL7, TP53BP2, UBA7

Category: Lung cancer cell lines